MNXR199694: reaction in the MetaNetX namespace

Reaction: S-adenosyl-L-homocysteine (MNXM1102167) + a [protein] C-terminal L-alaninyl-thia-L-glutamate (MNXM1563070) = carboxy-S-adenosyl-L-methionine (MNXM148125) + a [protein] C-terminal L-alaninyl-(2S)-2-amino-2-sulfanylacetate (MNXM1563069)
Not balanced or not checked.
Compounds:
- S-adenosyl-L-homocysteine (MNXM1102167; chebi:57856), C14H20N6O5S, charge 0, SMILES NC1=NC=NC2=C1N=CN2[C@@H]1O[C@H](CSCC[C@H]([NH3+])C(=O)[O-])[C@@H](O)[C@H]1O
- a [protein] C-terminal L-alaninyl-thia-L-glutamate (MNXM1563070; metacycM:Protein-Ala-ThiaGlu), C7H9N2O5S*, charge -2, SMILES [*]N[C@@H](C)C(=O)N[C@@H](SCC(=O)[O-])C(=O)[O-]
- carboxy-S-adenosyl-L-methionine (MNXM148125; chebi:134278), C16H22N6O7S, charge 0, SMILES NC1=NC=NC2=C1N=CN2[C@@H]1O[C@H](C[S+](CC[C@H]([NH3+])C(=O)[O-])CC(=O)[O-])[C@@H](O)[C@H]1O
- a [protein] C-terminal L-alaninyl-(2S)-2-amino-2-sulfanylacetate (MNXM1563069; metacycM:Protein-Ala-2N-2S-Acetate), C5H8N2O3S*, charge -1, SMILES [*]N[C@@H](C)C(=O)N[C@@H](S)C(=O)[O-]

The same reaction in each source database:
- MetaCyc RXN-22984: S-adenosyl-S-carboxymethyl-L-homocysteine + a [protein] C-terminal L-alaninyl-(2S)-2-amino-2-sulfanylacetate => S-adenosyl-L-homocysteine + a [protein] C-terminal L-alaninyl-thia-L-glutamate + H+
